MNXR164995: reaction in the MetaNetX namespace

Reaction: H(+) + a [protein]-oxyoxazolidine intermediate = a [protein]-X-Ser
Mass and charge balanced.

The same reaction in each source database:
- MetaCyc RXN-20653: a [protein]-X-Ser => a [protein]-oxyoxazolidine intermediate + H+
